Complex: RARA-TRIP4 complex
Species: Homo sapiens
Database: CORUM
Description: Formation of the RARA-TRIP4 complex is ligand-dependent.
Functions: nucleus; cellular response to hormone stimulus; positive regulation of DNA-templated transcription; cellular response to retinoic acid
Drugs: Using luciferase reporter gene experiments in CV-1 cells, it was shown that alitretinoin (9-cis-retinoic acid) increases the activity of the RARA-TRIP4 complex (PMID: 10454579).
Cell line: HeLa cells; in vitro
Purification: gst pull down
Reference: PMID 10454579

Subunits (2):
- RARA (retinoic acid receptor alpha): Retinoic acid receptor alpha
- TRIP4 (thyroid hormone receptor interactor 4): Activating signal cointegrator 1
